Organism: Escherichia coli O8 (strain IAI1)

Sub-pathway: D-ribose 5-phosphate from D-ribulose 5-phosphate (non-oxidative stage)
Step 1 of 1: Ribose-5-phosphate isomerase A, gene rpiA (ECIAI1_3034), UniProt B7LYT1, EC 5.3.1.6
  aldehydo-D-ribose 5-phosphate = D-ribulose 5-phosphate [RHEA:14657]
  Evidence for the pathway: by sequence model

Sub-pathway: D-ribulose 5-phosphate from D-glucose 6-phosphate (oxidative stage)
Step 2 of 3: 6-phosphogluconolactonase, gene pgl (ECIAI1_0735), UniProt B7M6D0, EC 3.1.1.31
  6-phospho-D-glucono-1,5-lactone + H2O = 6-phospho-D-gluconate + H(+) [RHEA:12556]
  Function: Catalyzes the hydrolysis of 6-phosphogluconolactone to 6-phosphogluconate.
  Evidence for the pathway: by sequence model

Pathway: pentose phosphate pathway (carbohydrate degradation) in Escherichia coli O8 (strain IAI1).
